AMP biosynthesis via de novo pathway in Porphyromonas gingivalis (strain ATCC BAA-308 / W83)

Class: Purine metabolism

Sub-pathway: AMP from IMP
Step 1 of 2: Adenylosuccinate synthetase, gene purA (PG_0464), UniProt Q7MWW8, EC 6.3.4.4
  IMP + L-aspartate + GTP = N(6)-(1,2-dicarboxyethyl)-AMP + GDP + phosphate + 2 H(+) [RHEA:15753]
  Cofactors: Mg(2+)
  Location: Cytoplasm
  Evidence for the pathway: by sequence model
